# kasA (3-oxoacyl-[acyl-carrier-protein] synthase 1, P9WQD9), Mycobacterium tuberculosis H37Rv

Lipid metabolism enzyme curated in SwissLipids (SLP:000000962). Curated reactions: 1.

1. hexadecanoyl-[ACP] + H+ + malonyl-[ACP] => CO2 + 3-oxooctadecanoyl-[ACP] + holo-[ACP] (RHEA:41917)